Reaction: H2O + O2 + 2-Phenylethylamine <-> NH3 + H2O2 + Phenylacetaldehyde (SABIO-RK)
Pathways: Phenylalanine metabolism
KEGG Reaction: R02613
MetaNetX Reaction: MNXR102461
Rhea Reaction: 25265
MetaCyc Reaction: AMINEPHEN-RXN

Homo sapiens: primary-amine oxidase (EC 1.4.3.21), AOC2 (O75106). Source: The unique substrate specificity of human AOC2, a semicarbazide-sensitive amine oxidase (PMID 19588076).
  2-Phenylethylamine + H2O + O2 => Phenylacetaldehyde + NH3 + H2O2; tissue lung; rate law Substrate inhibition; recombinant; 37 °C; concentration(2-Phenylethylamine) 0 to 0.01 M, Vmax/Km(2-Phenylethylamine) 0.0001667 l g^-1 s^-1, Ki(2-Phenylethylamine) 0.08 ± 0.144 M, Vmax 1.222e-08 ± 6.944e-10 mol s^-1 g^-1, Km(2-Phenylethylamine) 7.7e-05 ± 1.5e-05 M
Homo sapiens: primary-amine oxidase (EC 1.4.3.21), AOC3 (Q16853). Source: The unique substrate specificity of human AOC2, a semicarbazide-sensitive amine oxidase (PMID 19588076).
  H2O + O2 + 2-Phenylethylamine => Phenylacetaldehyde + H2O2 + NH3; tissue lung; rate law Michaelis-Menten; recombinant; 37 °C; concentration(2-Phenylethylamine) 0 to 0.01 M, Km(2-Phenylethylamine) 0.00194 ± 0.00026 M, Vmax/Km(2-Phenylethylamine) 2.5e-06 l g^-1 s^-1, Vmax 4.722e-09 ± 2.778e-10 mol s^-1 g^-1
  O2 + 2-Phenylethylamine + H2O => Phenylacetaldehyde + H2O2 + NH3; tissue lung; rate law Michaelis-Menten; recombinant; 37 °C; Km(2-Phenylethylamine) 0.00834 ± 0.00355 M, Vmax/Km(2-Phenylethylamine) 5.556e-07 l g^-1 s^-1, Vmax 4.167e-09 ± 1.028e-09 mol s^-1 g^-1, concentration(2-Phenylethylamine) 0 to 0.01 M
  2-Phenylethylamine + H2O + O2 => Phenylacetaldehyde + NH3 + H2O2; tissue lung
Lens culinaris: primary-amine oxidase (EC 1.4.3.21). Source: Inhibition of lentil copper/TPQ amine oxidase by the mechanism-based inhibitor derived from tyramine (PMID 15134347).
  O2 + H2O + 2-Phenylethylamine => Phenylacetaldehyde + NH3 + H2O2; tissue seedling; pH 7, 37 °C; kcat/Km(2-Phenylethylamine) 3e+04 M^-1 s^-1, Km(2-Phenylethylamine) 0.00052 ± 7e-05 M, kcat 15.14 ± 1.8 s^-1
Rattus norvegicus: monoamine oxidase (EC 1.4.3.4).
  2-Phenylethylamine + O2 + H2O => H2O2 + NH3 + Phenylacetaldehyde; pH 7.4, 37 °C; Km(2-Phenylethylamine) 0.000228 ± 8.6e-05 M, Vmax 1.417e-08 ± 2.5e-09 mol s^-1 g^-1, concentration(2-Phenylethylamine) 5e-06 to 0.0005 M
  O2 + H2O + 2-Phenylethylamine => NH3 + Phenylacetaldehyde + H2O2; pH 7.4, 37 °C; concentration(2-Phenylethylamine) 5e-06 to 0.0005 M, Km(2-Phenylethylamine) 1.82e-05 ± 6.2e-06 M, Vmax 2.5e-09 ± 2.778e-10 mol s^-1 g^-1
Rattus norvegicus: monoamine oxidase (EC 1.4.3.4), Maob (P19643). Source: Regions of the molecule responsible for substrate specificity of monoamine oxidase A and B: a chimeric enzyme analysis (PMID 8749315).
  O2 + H2O + 2-Phenylethylamine => Phenylacetaldehyde + NH3 + H2O2; tissue liver; rate law Michaelis-Menten; recombinant; pH 7.4, 37 °C; Vmax 2.333e-09 ± 6.667e-10 mol s^-1 g^-1, Km(2-Phenylethylamine) 8e-06 ± 1e-06 M, concentration(unknown compound) 0.83 mg/ml
  O2 + H2O + 2-Phenylethylamine => H2O2 + NH3 + Phenylacetaldehyde; tissue liver; inhibited by Clorgyline; concentration(Enzyme) 0.83 mg/ml, IC50(Clorgyline) 7.9e-05 M
  2-Phenylethylamine + O2 + H2O => Phenylacetaldehyde + H2O2 + NH3; tissue liver; inhibited by Deprenyl; IC50(Deprenyl) 1.3e-07 M, concentration(Enzyme) 0.83 mg/ml
Rattus norvegicus: monoamine oxidase (EC 1.4.3.4), Maob (P19643). Source: A key amino acid responsible for substrate selectivity of monoamine oxidase A and B (PMID 9162023).
  H2O + 2-Phenylethylamine + O2 => NH3 + H2O2 + Phenylacetaldehyde; tissue liver; cofactor FAD; rate law Michaelis-Menten; recombinant; pH 7.4, 37 °C; concentration(unknown compound) 0.83 mg/ml, concentration(2-Phenylethylamine) 0 to 0.005 M, Km(2-Phenylethylamine) 1e-05 ± 1e-06 M
  2-Phenylethylamine + O2 + H2O => Phenylacetaldehyde + NH3 + H2O2; tissue liver; cofactor FAD; Km(2-Phenylethylamine) 1.5e-05 ± 1e-06 M, concentration(2-Phenylethylamine) 0 to 0.005 M, concentration(Enzyme) 0.83 mg/ml
  H2O + 2-Phenylethylamine + O2 => Phenylacetaldehyde + NH3 + H2O2; tissue liver; cofactor FAD; concentration(Enzyme) 0.83 mg/ml, Km(2-Phenylethylamine) 1e-05 ± 3e-06 M, concentration(2-Phenylethylamine) 0 to 0.005 M
  O2 + H2O + 2-Phenylethylamine => NH3 + H2O2 + Phenylacetaldehyde; tissue liver; cofactor FAD; Km(2-Phenylethylamine) 7.6e-05 ± 2e-05 M, concentration(Enzyme) 0.83 mg/ml, concentration(2-Phenylethylamine) 0 to 0.005 M
Rattus norvegicus: monoamine oxidase (EC 1.4.3.4), Maob (P19643), Maoa (P21396), Maob (P19643). Source: Regions of the molecule responsible for substrate specificity of monoamine oxidase A and B: a chimeric enzyme analysis (PMID 8749315).
  2-Phenylethylamine + H2O + O2 => Phenylacetaldehyde + NH3 + H2O2; tissue liver; concentration(Enzyme) 0.83 mg/ml, Vmax 2e-09 ± 1.667e-10 mol s^-1 g^-1, Km(2-Phenylethylamine) 0.00017 ± 4e-05 M
  O2 + 2-Phenylethylamine + H2O => NH3 + Phenylacetaldehyde + H2O2; tissue liver; inhibited by Clorgyline; concentration(Enzyme) 0.83 mg/ml, IC50(Clorgyline) 0.00025 M
  2-Phenylethylamine + O2 + H2O => NH3 + H2O2 + Phenylacetaldehyde; tissue liver; inhibited by Deprenyl; IC50(Deprenyl) 0.001 M, concentration(Enzyme) 0.83 mg/ml
Rattus norvegicus: monoamine oxidase (EC 1.4.3.4), Maob (P19643), Maoa (P21396), Maoa (P21396). Source: Regions of the molecule responsible for substrate specificity of monoamine oxidase A and B: a chimeric enzyme analysis (PMID 8749315).
  2-Phenylethylamine + H2O + O2 => NH3 + Phenylacetaldehyde + H2O2; tissue liver; concentration(Enzyme) 0.83 mg/ml, Vmax 5e-10 ± 1.667e-10 mol s^-1 g^-1, Km(2-Phenylethylamine) 1.6e-05 ± 7e-06 M
  2-Phenylethylamine + O2 + H2O => H2O2 + Phenylacetaldehyde + NH3; tissue liver; inhibited by Clorgyline; concentration(Enzyme) 0.83 mg/ml, IC50(Clorgyline) 0.01 M
  2-Phenylethylamine + H2O + O2 => NH3 + Phenylacetaldehyde + H2O2; tissue liver; inhibited by Deprenyl; IC50(Deprenyl) 4e-07 M, concentration(Enzyme) 0.83 mg/ml
Rattus norvegicus: monoamine oxidase (EC 1.4.3.4), Maoa (P21396). Source: Tyrosine residues near the FAD binding site are critical for FAD binding and for the maintenance of the stable and active conformation of rat monoamine oxidase A (PMID 11754741).
  2-Phenylethylamine + H2O + O2 => Phenylacetaldehyde + NH3 + H2O2; rate law Michaelis-Menten; recombinant; 30 °C; kcat/Km(2-Phenylethylamine) 3.5 ± 0.1667 M^-1 s^-1, Km(2-Phenylethylamine) 0.00057 ± 6e-05 M, kcat 2e-06 ± 1.667e-07 s^-1
  O2 + H2O + 2-Phenylethylamine => H2O2 + NH3 + Phenylacetaldehyde; kcat/Km(2-Phenylethylamine) 0.01667 ± 0.008333 M^-1 s^-1, kcat 3.333e-08 ± 1.667e-08 s^-1, Km(2-Phenylethylamine) 0.00198 ± 0.00052 M
  2-Phenylethylamine + O2 + H2O => NH3 + H2O2 + Phenylacetaldehyde; Km(2-Phenylethylamine) 0.00078 ± 0.0004 M, kcat 8.333e-07 ± 5e-07 s^-1, kcat/Km(2-Phenylethylamine) 1.067 ± 0.35 M^-1 s^-1
  O2 + 2-Phenylethylamine + H2O => H2O2 + NH3 + Phenylacetaldehyde; kcat/Km(2-Phenylethylamine) 0.8167 ± 0.3833 M^-1 s^-1, kcat 1.167e-06 ± 6.667e-07 s^-1, Km(2-Phenylethylamine) 0.00142 ± 0.00024 M
  O2 + 2-Phenylethylamine + H2O => H2O2 + NH3 + Phenylacetaldehyde; Km(2-Phenylethylamine) 0.00113 ± 0.00012 M, kcat/Km(2-Phenylethylamine) 0.5833 ± 0.15 M^-1 s^-1, kcat 6.667e-07 ± 1.667e-07 s^-1
Rattus norvegicus: monoamine oxidase (EC 1.4.3.4), Maoa (P21396). Source: Regions of the molecule responsible for substrate specificity of monoamine oxidase A and B: a chimeric enzyme analysis (PMID 8749315).
  H2O + O2 + 2-Phenylethylamine => Phenylacetaldehyde + H2O2 + NH3; tissue liver; rate law Michaelis-Menten; recombinant; pH 7.4, 37 °C; concentration(unknown compound) 0.83 mg/ml, Km(2-Phenylethylamine) 0.00024 ± 5e-05 M, Vmax 5.167e-07 ± 1.15e-07 mol s^-1 g^-1
  H2O + O2 + 2-Phenylethylamine => Phenylacetaldehyde + H2O2 + NH3; tissue liver; inhibited by Clorgyline; IC50(Clorgyline) 2.5e-08 M, concentration(Enzyme) 0.83 mg/ml
  H2O + O2 + 2-Phenylethylamine => Phenylacetaldehyde + NH3 + H2O2; tissue liver; inhibited by Deprenyl; concentration(Enzyme) 0.83 mg/ml, IC50(Deprenyl) 5e-06 M
Rattus norvegicus: monoamine oxidase (EC 1.4.3.4), Maoa (P21396). Source: A key amino acid responsible for substrate selectivity of monoamine oxidase A and B (PMID 9162023).
  2-Phenylethylamine + H2O + O2 => H2O2 + NH3 + Phenylacetaldehyde; tissue liver; cofactor FAD; rate law Michaelis-Menten; recombinant; pH 7.4, 37 °C; concentration(2-Phenylethylamine) 0 to 0.005 M, concentration(unknown compound) 0.83 mg/ml, Km(2-Phenylethylamine) 0.00024 ± 5e-05 M
  2-Phenylethylamine + O2 + H2O => NH3 + H2O2 + Phenylacetaldehyde; tissue liver; cofactor FAD; concentration(2-Phenylethylamine) 0 to 0.005 M, Km(2-Phenylethylamine) 0.00012 ± 1e-05 M, concentration(Enzyme) 0.83 mg/ml
  2-Phenylethylamine + O2 + H2O => H2O2 + NH3 + Phenylacetaldehyde; tissue liver; cofactor FAD; concentration(Enzyme) 0.83 mg/ml, concentration(2-Phenylethylamine) 0 to 0.005 M, Km(2-Phenylethylamine) 0.00011 ± 2e-05 M
  2-Phenylethylamine + O2 + H2O => Phenylacetaldehyde + H2O2 + NH3; tissue liver; cofactor FAD; concentration(Enzyme) 0.83 mg/ml, concentration(2-Phenylethylamine) 0 to 0.005 M, Km(2-Phenylethylamine) 8.5e-05 ± 7e-06 M
  2-Phenylethylamine + H2O + O2 => H2O2 + Phenylacetaldehyde + NH3; tissue liver; cofactor FAD; Km(2-Phenylethylamine) 0.00012 ± 1e-05 M, concentration(2-Phenylethylamine) 0 to 0.005 M, concentration(Enzyme) 0.83 mg/ml
Rattus norvegicus: monoamine oxidase (EC 1.4.3.4), Maoa (P21396), Maob (P19643), Maob (P19643). Source: Regions of the molecule responsible for substrate specificity of monoamine oxidase A and B: a chimeric enzyme analysis (PMID 8749315).
  O2 + 2-Phenylethylamine + H2O => H2O2 + Phenylacetaldehyde + NH3; tissue liver; concentration(Enzyme) 0.83 mg/ml, Vmax 6.333e-08 ± 1.5e-08 mol s^-1 g^-1, Km(2-Phenylethylamine) 0.00013 ± 2e-05 M
  H2O + O2 + 2-Phenylethylamine => NH3 + H2O2 + Phenylacetaldehyde; tissue liver; concentration(Enzyme) 0.83 mg/ml, Km(2-Phenylethylamine) 0.00014 ± 5e-05 M, Vmax 1.133e-08 ± 5e-09 mol s^-1 g^-1
  2-Phenylethylamine + H2O + O2 => NH3 + Phenylacetaldehyde + H2O2; tissue liver; inhibited by Deprenyl; IC50(Deprenyl) 2.5e-06 M, concentration(Enzyme) 0.83 mg/ml
  2-Phenylethylamine + O2 + H2O => Phenylacetaldehyde + NH3 + H2O2; tissue liver; inhibited by Deprenyl; IC50(Deprenyl) 1.6e-07 M, concentration(Enzyme) 0.83 mg/ml
Rattus norvegicus: monoamine oxidase (EC 1.4.3.4), Maoa (P21396), Maob (P19643), Maoa (P21396). Source: Regions of the molecule responsible for substrate specificity of monoamine oxidase A and B: a chimeric enzyme analysis (PMID 8749315).
  O2 + H2O + 2-Phenylethylamine => H2O2 + NH3 + Phenylacetaldehyde; tissue liver; Km(2-Phenylethylamine) 0.0003 ± 0.00012 M, concentration(Enzyme) 0.83 mg/ml, Vmax 4.333e-07 ± 1.417e-07 mol s^-1 g^-1
  O2 + H2O + 2-Phenylethylamine => H2O2 + Phenylacetaldehyde + NH3; tissue liver; concentration(Enzyme) 0.83 mg/ml, Vmax 1.833e-08 ± 1.667e-09 mol s^-1 g^-1, Km(2-Phenylethylamine) 7.5e-05 ± 8e-06 M
  H2O + 2-Phenylethylamine + O2 => NH3 + Phenylacetaldehyde + H2O2; tissue liver; inhibited by Clorgyline; IC50(Clorgyline) 2e-07 M, concentration(Enzyme) 0.83 mg/ml
  O2 + 2-Phenylethylamine + H2O => H2O2 + NH3 + Phenylacetaldehyde; tissue liver; inhibited by Clorgyline; concentration(Enzyme) 0.83 mg/ml, IC50(Clorgyline) 0.0001 M
  H2O + O2 + 2-Phenylethylamine => H2O2 + NH3 + Phenylacetaldehyde; tissue liver; inhibited by Clorgyline; IC50(Clorgyline) 2.5e-05 M, concentration(Enzyme) 0.83 mg/ml
  2-Phenylethylamine + O2 + H2O => Phenylacetaldehyde + H2O2 + NH3; tissue liver; inhibited by Clorgyline; IC50(Clorgyline) 1.3e-05 M, concentration(Enzyme) 0.83 mg/ml
  O2 + H2O + 2-Phenylethylamine => NH3 + Phenylacetaldehyde + H2O2; tissue liver; inhibited by Deprenyl; concentration(Enzyme) 0.83 mg/ml, IC50(Deprenyl) 1e-06 M
  2-Phenylethylamine + H2O + O2 => NH3 + H2O2 + Phenylacetaldehyde; tissue liver; inhibited by Deprenyl; IC50(Deprenyl) 6.3e-08 M, concentration(Enzyme) 0.83 mg/ml